MNXR170100: reaction in the MetaNetX namespace

Reaction: CTP (MNXM1103718) + D-ribulose 5-phosphate (MNXM145) + H(+) (MNXM1) = diphosphate (MNXM11) + CDP-D-ribulose (MNXM745302)
Mass and charge balanced.
Compounds:
- CTP (MNXM1103718; chebi:37563), C9H12N3O14P3, charge -4, SMILES NC1=NC(=O)N([C@@H]2O[C@H](COP(=O)([O-])OP(=O)([O-])OP(=O)([O-])[O-])[C@@H](O)[C@H]2O)C=C1
- D-ribulose 5-phosphate (MNXM145; chebi:58121), C5H9O8P, charge -2, SMILES O=C(CO)[C@H](O)[C@H](O)COP(=O)([O-])[O-]
- H(+) (MNXM1; mnx:PROTON), H, charge 1, SMILES [H+]
- diphosphate (MNXM11; chebi:33019), HO7P2, charge -3, SMILES [H]OP(=O)([O-])OP(=O)([O-])[O-]
- CDP-D-ribulose (MNXM745302; chebi:137524), C14H21N3O15P2, charge -2, SMILES NC1=NC(=O)N([C@@H]2O[C@H](COP(=O)([O-])OP(=O)([O-])OC[C@@H](O)[C@@H](O)C(=O)CO)[C@@H](O)[C@H]2O)C=C1

The same reaction in each source database:
- Rhea 53612: D-ribulose 5-phosphate + CTP + H(+) = CDP-D-ribulose + diphosphate
